Canonical Wnt signaling pathway
Bioreactors to Influence Stem Cell Fate: Augmentation of Mesenchymal Stem Cell Signaling Pathways via Dynamic Culture Systems. Andrew B. Yeatts, et al. Biochim Biophys Acta. 2013 Feb;1830(2):2470-2480. PMC3461086, Figure 3

Overview of canonical Wnt signaling pathway. (1) Under normal conditions, β-Catenin is phosphorylated by a protein complex consisting of GSK3β and Axin among other proteins. This phosphorylation triggers the degradation of the β-Catenin molecules. (2) Wnt proteins bind to a receptor of the frizzled family which in turn causes the recruitment of Disheveled and other proteins such as Axin forming a receptor complex. LRP is a protein hypothesized to stabilize the complex. This recruitment causes the disassembly and inactivation of the degrading protein complex which in turn allows the buildup of β-catenin and accumulation in the nucleus where the molecule impacts gene transcription.

Automatic matches of the figure's words to Homo sapiens gene names (unchecked): APC, CTNNB1, GSK3B, LRP6, LRP5
